A compound

Properties
* Formula: C13H9Cl2F3N4OS
* Exact mass: 395.9826
* Mol weight: 397.20

Classification
* Pesticides > Pesticides > Insecticides > Pyrazole insecticides

This compound is Ethiprole.
KEGG compound C18552

Cross-references
* CAS: 181587-01-9
* PubChem: 124489226
